Cpsf2 (MGI:MGI:1861601)
GO-CAM causal activity model. Organism: Mus musculus.

Other statements:
- Cpsf2 (part of mRNA cleavage and polyadenylation specificity factor complex) [PMID 16115198]